1-octadecanoyl-2-(5Z,8Z,11Z,14Z-eicosatetraenoyl)-sn-glycero-3-phosphate + H2O = 1-octadecanoyl-2-(5Z,8Z,11Z,14Z-eicosatetraenoyl)-sn-glycerol + phosphate
Rhea reaction RHEA:43292

Left side:
- 1-octadecanoyl-2-(5Z,8Z,11Z,14Z-eicosatetraenoyl)-sn-glycero-3-phosphate [1-stearoyl-2-arachidonoyl-sn-glycero-3-phosphate(2−)]: CHEBI:77091; formula C41H71O8P, charge -2; SMILES CCCCC/C=C\C/C=C\C/C=C\C/C=C\CCCC(=O)O[C@H](COC(=O)CCCCCCCCCCCCCCCCC)COP(=O)([O-])[O-]
- H2O [water]: CHEBI:15377; formula H2O, charge 0; SMILES O
Right side:
- 1-octadecanoyl-2-(5Z,8Z,11Z,14Z-eicosatetraenoyl)-sn-glycerol [1-stearoyl-2-arachidonoyl-sn-glycerol]: CHEBI:75728; formula C41H72O5, charge 0; SMILES CCCCC/C=C\C/C=C\C/C=C\C/C=C\CCCC(=O)O[C@@H](CO)COC(=O)CCCCCCCCCCCCCCCCC
- phosphate [hydrogenphosphate]: CHEBI:43474; formula HO4P, charge -2; SMILES O=P([O-])([O-])O
Reaction SMILES (left to right): CCCCC/C=C\C/C=C\C/C=C\C/C=C\CCCC(=O)O[C@H](COC(=O)CCCCCCCCCCCCCCCCC)COP(=O)([O-])[O-].[H]O[H]>>CCCCC/C=C\C/C=C\C/C=C\C/C=C\CCCC(=O)O[C@@H](CO)COC(=O)CCCCCCCCCCCCCCCCC.O=P([O-])([O-])O
Status: approved, chemically balanced.

Enzymes curated in Swiss-Prot (2 proteins, 2 organisms):
- Homo sapiens (Human): LPIN1, Phosphatidate phosphatase LPIN1 (Q14693; physiological direction left-to-right; experimental; PMID:20231281)
- Mus musculus (Mouse): Lpin1, Phosphatidate phosphatase LPIN1 (Q91ZP3; physiological direction left-to-right; by similarity)

Literature: PMID:20231281
